Organism: Streptococcus gallolyticus UCN34
Source: RegPrecise 3
Regulator type: RNA regulatory element
Size: 3 genes in 1 operons
Method: comparative genomics reconstruction; positions are relative to the first gene's start codon

Regulated operons:
- infC-rpmI-rplT. Element: ATGAGAAAAGCAGAA... at -143 (score 74.1). Genes: infC (GALLO_1361): Translation initiation factor 3; rpmI (GALLO_1360): LSU ribosomal protein L35p; rplT (GALLO_1359): LSU ribosomal protein L20p.

Regulon: L20_leader regulon
Biological process: Ribosome biogenesis
Regulator family: RF00558
Regulog: L20_leader - Streptococcaceae
